Type: chemical
Organism: Homo sapiens

Targets:
[this chemical] down-regulates RPS6KB1 (indirect). PMID 23436801
[this chemical] down-regulates MTOR by chemical inhibition. PMID 23436801

Regulator: torin 2
Identifier: CHEBI:90682